Model for the C
Regulation of the Candida albicans Cell Wall Damage Response by Transcription Factor Sko1 and PAS Kinase Psk1. Jason M. Rauceo, et al. Mol Biol Cell. 2008 Jul;19(7):2741-2751. PMC2441657, F9

Model for the C. albicans Psk1-Sko1 signaling pathway. Cell wall damage induced by caspofungin treatment activates Psk1. Psk1 acts on an unidentified transcription factor, leading to elevated SKO1 expression. The Psk1 target is depicted as an activator, but could equally well be a repressor. Sko1 activates downstream target genes to restore integrity of the cell wall.
